IGFBP7: innate immunity interactions
Curated in InnateDB. Organism: Homo sapiens.

- IGFBP7 interacts with HNF1A (physical association). coimmunoprecipitation, hepatocyte, hepatoma cell line, PMID 18160415; affinity chromatography technology, PMID 18160415